An enzyme

Reaction
* a 1-acyl-2-palmitoyl-[glycerolipid] + 2 reduced ferredoxin [iron-sulfur] cluster + O2 + 2 H+ = a 1-acyl-2-[(7Z)-hexadec-7-enoyl]-[glycerolipid] + 2 oxidized ferredoxin [iron-sulfur] cluster + 2 H2O

Substrates
* 1-acyl-2-palmitoyl-[glycerolipid]; reduced ferredoxin [iron-sulfur] cluster; O2; H+

Products
* 1-acyl-2-[(7Z)-hexadec-7-enoyl]-[glycerolipid]; oxidized ferredoxin [iron-sulfur] cluster; H2O

The enzyme described above: palmitoyl-[glycerolipid] 7-desaturase
EC 1.14.19.42
Class: Oxidoreductases > Acting on paired donors, with incorporation or reduction of molecular oxygen > With oxidation of a pair of donors resulting in the reduction of O2 to two molecules of water
Systematic name: 1-acyl-2-palmitoyl-[glycerolipid],ferredoxin:oxygen oxidoreductase (7,8-cis-dehydrogenating)
Also called: FAD5

Comment
* The enzyme introduces a cis double bond at carbon 7 of a palmitoyl group attached to the sn-2 position of glycerolipids. The enzyme from the plant Arabidopsis thaliana is specific for palmitate in monogalactosyldiacylglycerol.

Orthologs
* palmitoyl-[glycerolipid] 7-desaturase (FAD5, K20416): Arabidopsis FAD5

History
* EC 1.14.19.42 created 2015

References
* Kunst L et al. A mutant of Arabidopsis deficient in desaturation of palmitic Acid in leaf lipids. Plant Physiol 90:943-7 (1989) PMID:16666902
* Heilmann I et al. Identification of the Arabidopsis palmitoyl-monogalactosyldiacylglycerol delta7-desaturase gene FAD5, and effects of plastidial retargeting of Arabidopsis desaturases on the fad5 mutant phenotype. Plant Physiol 136:4237-45 (2004) PMID:15579662
